Coelonin inhibiting LPS-stimulated activation of NFKB and inducing G1 phase cell-cycle arrest in RAW264.7 cells
Coelonin, an Anti-Inflammation Active Component of Bletilla striata and Its Potential Mechanism. Fusheng Jiang, et al. Int J Mol Sci. 2019 Sep;20(18):4422. PMC6770560, F9

Proposed mechanism of coelonin inhibiting LPS-stimulated activation of NF-κB and inducing G1 phase cell-cycle arrest in RAW264.7 cells. Coelonin inhibits the expression of inflammatory cytokines IL-1β, IL-6 and TNF-α in RAW264.7 cells treated by LPS may partially through the PTEN/AKT pathway. However, it induces G1 cell cycle arrest of RAW264.7 cells by inhibiting the degradation of p27Kip1 in a PTEN-dependent manner. The black arrow section has been verified, while the red arrow section needs further validation. The question mark indicated that coelonin may inactivate NF-κB by inhibiting TLR4/MyD88/TRAF6/TAK1 signal pathway, the canonical pathway of NF-κB activation.

Possible Homo sapiens genes, matched automatically to the figure's text: TLR4, PTEN, MYD88, TRAF6
